# hsa-mir-186-5p
Type: microRNA
Organism: Homo sapiens
Identifier: URS000040DCFF_9606

Targets:
hsa-mir-186-5p (microRNA) represses the expression of XIAP by post transcriptional regulation. PMID 30816481